Possible Homo sapiens genes, matched automatically to the figure's text: PDGFRA, FGF2, EGFR, SPRY1

Caption: Role of fibroblasts in mammary gland branching and BC growth. Mammary branching morphogenesis and BC growth share many cellular processes, including epithelial cell proliferation, migration, invasion, and extracellular matrix (ECM) remodeling. These similarities explain why many morphogenic processes induced by fibroblasts are exploited intensively also in BC. (A) In normal conditions, fibroblasts guide mammary epithelial branching through paracrine signals that are mediated by growth factors, such as insulin-like growth factor (IGF), hepatocyte growth factor (HGF), fibroblast growth factor (FGF)2, and FGF9, low concentrations of transforming growth factor (TGF)-β and tightly regulated activation of the epithelial growth factor receptor (EGFR) signaling pathway. The expression of Sprouty/Spred family members in stromal cells plays a very important role during mammary branching. These morphogenic processes activated by fibroblasts are tightly controlled to ensure normal mammary gland development. (B) However, they become dysregulated and subverted during BC. In fact, BCAFs support BC growth by increasing extensively the same morphogenic pathways required for normal gland development. BCAFs massively upregulate the platelet derived growth factor receptor (PDGFR)α and EGFR signaling pathways, and produce higher levels of FGFs, HGF, and TGF-β than normal fibroblasts. The loss of Spry genes promotes, in fibroblasts, a cancer-associated fibroblast (CAF)-like phenotype and thus leads to BC growth.
Paper: Influence of Fibroblasts on Mammary Gland Development, Breast Cancer Microenvironment Remodeling, and Cancer Cell Dissemination. Angelica Avagliano, et al. Cancers (Basel). 2020 Jun;12(6):1697. PMC7352995, F2
Pathway figure: Role of fibroblasts in mammary gland branching and BC growth
